Category: KRTAP type 20
Organism: Homo sapiens
Source: UniProt family, family

Members (5):
- KRTAP20-1, KRTAP20-2, KRTAP20-3, KRTAP20-4, KRTAP22-2